Octopine (cpd02553) in ModelSEED biochemistry

formula C9H18N4O4, charge 0, mass 246.0; SMILES C[C@@H]([NH2+][C@@H](CCC[NH+]=C(N)N)C(=O)[O-])C(=O)[O-]; InChIKey IMXSCCDUAFEIOE-RITPCOANSA-N

Synonyms: (2S)-5-{[amino(iminio)methyl]amino}-2-{[(1R)-1-carboxylatoethyl]ammonio}pentanoate; (2S)-5-{[amino(iminiumyl)methyl]amino}-2-{[(1R)-1-carboxylatoethyl]azaniumyl}pentanoate; N2-(D-1-carboxyethyl)-L-arginine; Arginine, N2-(1-carboxyethyl)-, L-; Arginine, N2-(1-carboxyethyl)-, L-arginine; D-(+)-Octopine; D-(+)-octopine; D-Octopine

KEGG C04137; MetaCyc CPD-309; ChEBI 57520; BiGG octp

Consumed in:
- H2O + NAD + Octopine <=> NADH + Pyruvate + L-Arginine + H+ (rxn00402, EC 1.5.1.11)
- H2O + NADP + Octopine <=> NADPH + Pyruvate + L-Arginine + H+ (rxn10869)
- H2O + Octopine + Acceptor <=> Pyruvate + L-Arginine + Donor-H2 (rxn19376, EC 1.5.1.11)